A compound

[Reactions]
* Geranylgeranyl diphosphate + H2O <=> this compound + Diphosphate (R13100, EC 4.2.3.207)

This compound is Neoverrucosan-5beta-ol.
KEGG compound C22613
Also called: (1aS,3R,3aS,5aR,8S,8aR,8bR,8cS)-1a,3a,5a-Trimethyl-8-(propan-2-yl)tetradecahydrocyclopenta[a]cyclopropa[h]naphthalen-3-ol
